A human disease entry

[Genes]
(MCPH1) MCPH1 (microcephalin 1)
(MCPH2) WDR62 (WD repeat domain 62)
(MCPH3) CDK5RAP2 (CDK5 regulatory subunit associated protein 2)
(MCPH4) KNL1 (kinetochore scaffold 1)
(MCPH5) ASPM (assembly factor for spindle microtubules)
(MCPH6) CENPJ (centrosome assembly and centriole elongation protein)
(MCPH7) STIL (STIL centriolar assembly protein)
(MCPH8) CEP135 (centrosomal protein 135)
(MCPH9) CEP152 (centrosomal protein 152)
(MCPH10) ZNF335 (zinc finger protein 335)
(MCPH11) PHC1 (polyhomeotic homolog 1)
(MCPH12) CDK6 (cyclin dependent kinase 6)
(MCPH13) CENPE (centromere protein E)
(MCPH14) SASS6 (SAS-6 centriolar assembly protein)
(MCPH15) MFSD2A (MFSD2 lysolipid transporter A, lysophospholipid)
(MCPH16) ANKLE2 (ankyrin repeat and LEM domain containing 2)
(MCPH17) CIT (citron rho-interacting serine/threonine kinase)
(MCPH18) WDFY3 (WD repeat and FYVE domain containing 3)
(MCPH19) COPB2 (coat protein complex I subunit beta 2)
(MCPH20) KIF14 (kinesin family member 14)
(MCPH21) NCAPD2 (non-SMC condensin I complex subunit D2)
(MCPH22) NCAPD3 (non-SMC condensin II complex subunit D3)
(MCPH23) NCAPH (non-SMC condensin I complex subunit H)
(MCPH24) NUP37 (nucleoporin 37)
(MCPH25) TRAPPC14 (trafficking protein particle complex subunit 14)
(MCPH26) LMNB1 (lamin B1)
(MCPH27) LMNB2 (lamin B2)
(MCPH28) RRP7A (ribosomal RNA processing 7 homolog A)
(MCPH29) PDCD6IP (programmed cell death 6 interacting protein)
(MCPH30) BUB1 (BUB1 mitotic checkpoint serine/threonine kinase)

[Pathways]
Cytoskeleton in muscle cells (hsa04820)
Cell cycle (hsa04110)

[Networks]
Chromosome cohesion and segregation (nt06512)
Regulation of kinetochore-microtubule interactions (nt06515)
Epigenetic regulation by Polycomb complexes (nt06523)
Cytoskeleton in muscle cells (nt06539)
Cytoskeleton in neurons (nt06541)

Name of this disease: Primary microcephaly
KEGG disease H00269
Category: Congenital malformation

Autosomal recessive primary microcephaly (MCPH) is a neurodevelopmental disorder characterized by reduced skull circumference and brain volume.

[Classification]
Human diseases in ICD-11 classification > 20 Developmental anomalies > Structural developmental anomalies primarily affecting one body system > Structural developmental anomalies of the nervous system > LA05  Cerebral structural developmental anomalies
Pathway-based classification of diseases > Cellular process > nt06523  Epigenetic regulation by Polycomb complexes
Pathway-based classification of diseases > Cellular process > nt06512  Chromosome cohesion and segregation
Pathway-based classification of diseases > Cellular process > nt06515  Regulation of kinetochore-microtubule interactions
Pathway-based classification of diseases > Cellular process > nt06539  Cytoskeleton in muscle cells
Pathway-based classification of diseases > Cellular process > nt06541  Cytoskeleton in neurons

[Cross-references]
ICD-11: LA05.0
MeSH: D008831
OMIM: 251200 604317 604804 604321 608716 608393 612703 614673 614852 615095 615414 616080 616051 616402 616486 616681 617090 617520 617800 617914 617983 617984 617985 618179 618351 619179 619180 619453 620047 620183

[References]
Abuelo D. Microcephaly syndromes. Semin Pediatr Neurol 14:118-27 (2007) doi:10.1016/j.spen.2007.07.003
Cox J et al. What primary microcephaly can tell us about brain growth. Trends Mol Med 12:358-66 (2006) doi:10.1016/j.molmed.2006.06.006
Woods CG et al. Autosomal recessive primary microcephaly (MCPH): a review of clinical, molecular, and evolutionary findings. Am J Hum Genet 76:717-28 (2005) doi:10.1086/429930
Jackson AP et al. Identification of microcephalin, a protein implicated in determining the size of the human brain. Am J Hum Genet 71:136-42 (2002) PMID:12046007 [MCPH1]
Bhat V et al. Mutations in WDR62, encoding a centrosomal and nuclear protein, in Indian primary microcephaly families with cortical malformations. Clin Genet 80:532-40 (2011) PMID:21496009 [MCPH2]
Bond J et al. A centrosomal mechanism involving CDK5RAP2 and CENPJ controls brain size. Nat Genet 37:353-5 (2005) PMID:15793586 [MCPH3 MCPH6]
Genin A et al. Kinetochore KMN network gene CASC5 mutated in primary microcephaly. Hum Mol Genet 21:5306-17 (2012) PMID:22983954 [MCPH4]
Bond J et al. ASPM is a major determinant of cerebral cortical size. Nat Genet 32:316-20 (2002) PMID:12355089 [MCPH5]
Kumar A et al. Mutations in STIL, encoding a pericentriolar and centrosomal protein, cause primary microcephaly. Am J Hum Genet 84:286-90 (2009) PMID:19215732 [MCPH7]
Hussain MS et al. A truncating mutation of CEP135 causes primary microcephaly and disturbed centrosomal function. Am J Hum Genet 90:871-8 (2012) PMID:22521416 [MCPH8]
Guernsey DL et al. Mutations in centrosomal protein CEP152 in primary microcephaly families linked to MCPH4. Am J Hum Genet 87:40-51 (2010) PMID:20598275 [MCPH9]
Yang YJ et al. Microcephaly gene links trithorax and REST/NRSF to control neural stem cell proliferation and differentiation. Cell 151:1097-112 (2012) PMID:23178126 [MCPH10]
Awad S et al. Mutation in PHC1 implicates chromatin remodeling in primary microcephaly pathogenesis. Hum Mol Genet 22:2200-13 (2013) PMID:23418308 [MCPH11]
Hussain MS et al. CDK6 associates with the centrosome during mitosis and is mutated in a large Pakistani family with primary microcephaly. Hum Mol Genet 22:5199-214 (2013) PMID:23918663 [MCPH12]
Mirzaa GM et al. Mutations in CENPE define a novel kinetochore-centromeric mechanism for microcephalic primordial dwarfism. Hum Genet 133:1023-39 (2014) PMID:24748105 [MCPH13]
Khan MA et al. A missense mutation in the PISA domain of HsSAS-6 causes autosomal recessive primary microcephaly in a large consanguineous Pakistani family. Hum Mol Genet 23:5940-9 (2014) PMID:24951542 [MCPH14]
Alakbarzade V et al. A partially inactivating mutation in the sodium-dependent lysophosphatidylcholine transporter MFSD2A causes a non-lethal microcephaly syndrome. Nat Genet 47:814-7 (2015) PMID:26005865 [MCPH15]
Yamamoto S et al. A drosophila genetic resource of mutants to study mechanisms underlying human genetic diseases. Cell 159:200-14 (2014) PMID:25259927 [MCPH16]
Basit S et al. CIT, a gene involved in neurogenic cytokinesis, is mutated in human primary microcephaly. Hum Genet 135:1199-207 (2016) PMID:27519304 [MCPH17]
Kadir R et al. ALFY-Controlled DVL3 Autophagy Regulates Wnt Signaling, Determining Human Brain Size. PLoS Genet 12:e1005919 (2016) PMID:27008544 [MCPH18]
DiStasio A et al. Copb2 is essential for embryogenesis and hypomorphic mutations cause human microcephaly. Hum Mol Genet 26:4836-4848 (2017) PMID:29036432 [MCPH19]
Moawia A et al. Mutations of KIF14 cause primary microcephaly by impairing cytokinesis. Ann Neurol 82:562-577 (2017) PMID:28892560 [MCPH20]
Martin CA et al. Mutations in genes encoding condensin complex proteins cause microcephaly through decatenation failure at mitosis. Genes Dev 30:2158-2172 (2016) PMID:27737959 [MCPH21 MCPH22 MCPH23]
Braun DA et al. Mutations in multiple components of the nuclear pore complex cause nephrotic syndrome. J Clin Invest 128:4313-4328 (2018) PMID:30179222 [MCPH24]
Perez Y et al. Mutations in the microtubule-associated protein MAP11 (C7orf43) cause microcephaly in humans and zebrafish. Brain 142:574-585 (2019) PMID:30715179 [MCPH25]
Cristofoli F et al. De Novo Variants in LMNB1 Cause Pronounced Syndromic Microcephaly and Disruption of Nuclear Envelope Integrity. Am J Hum Genet 107:753-762 (2020) PMID:32910914 [MCPH26]
Parry DA et al. Heterozygous lamin B1 and lamin B2 variants cause primary microcephaly and define a novel laminopathy. Genet Med 23:408-414 (2021) PMID:33033404 [MCPH27]
Farooq M et al. RRP7A links primary microcephaly to dysfunction of ribosome biogenesis, resorption of primary cilia, and neurogenesis. Nat Commun 11:5816 (2020) PMID:33199730 [MCPH28]
Khan A et al. PDCD6IP, encoding a regulator of the ESCRT complex, is mutated in microcephaly. Clin Genet 98:80-85 (2020) PMID:32286682 [MCPH29]
Carvalhal S et al. Biallelic BUB1 mutations cause microcephaly, developmental delay, and variable effects on cohesion and chromosome segregation. Sci Adv 8:eabk0114 (2022) PMID:35044816 [MCPH30]
